kng1 (ZFIN:ZDB-GENE-041010-56)
Organism: Danio rerio
Type: Gene Ontology causal activity model

Annotated activities:
- kng1 acts causally upstream of or within cranial skeletal system development [mutant phenotype: PMID 25043181]